Organism: Ignisphaera aggregans (strain DSM 17230 / JCM 13409 / AQ1.S1)

Sub-pathway: L-isoleucine from 2-oxobutanoate
Step 2 of 4: Ketol-acid reductoisomerase (NAD(P)(+)), gene ilvC (Igag_1561), UniProt E0SRA9, EC 1.1.1.383
  (2R)-2,3-dihydroxy-3-methylbutanoate + NAD(+) = (2S)-2-acetolactate + NADH + H(+) [RHEA:30627] PMID:25172159, PMID:26644020
  (2R)-2,3-dihydroxy-3-methylbutanoate + NADP(+) = (2S)-2-acetolactate + NADPH + H(+) [RHEA:22068] PMID:25172159, PMID:26644020
  Cofactors: Mg(2+)
  Evidence for the pathway: by sequence model

Pathway: L-isoleucine biosynthesis (amino-acid biosynthesis) in Ignisphaera aggregans (strain DSM 17230 / JCM 13409 / AQ1.S1).
